MNXR157600: Galactolipid galactosyltransferase(20:5(5Z,8Z,11Z,14Z,17Z)/16:1(9Z))

Reaction: 1,2-Diacyl-sn-glycerol(14:0/16:1(9Z)) + Digalactosyl-diacylglycerol(20:5(5Z,8Z,11Z,14Z,17Z)/16:1(9Z)) = 1,2-Diacyl-3-O-galactosyl-sn-glycerol(14:0/16:1(9Z)) + 1,2-Diacyl-3-O-galactosyl-sn-glycerol(20:5(5Z,8Z,11Z,14Z,17Z)/16:1(9Z))
Not balanced or not checked.

The same reaction in each source database:
- BiGG GGGT_EPA_HDE_2_h (Galactolipid galactosyltransferase(20:5(5Z,8Z,11Z,14Z,17Z)/16:1(9Z))): 1,2-Diacyl-sn-glycerol(14:0/16:1(9Z)) + Digalactosyl-diacylglycerol(20:5(5Z,8Z,11Z,14Z,17Z)/16:1(9Z)) = 1,2-Diacyl-3-O-galactosyl-sn-glycerol(14:0/16:1(9Z)) + 1,2-Diacyl-3-O-galactosyl-sn-glycerol(20:5(5Z,8Z,11Z,14Z,17Z)/16:1(9Z))
